Regulon: GCR2 regulon (part 2 of 5)
Species: Saccharomyces cerevisiae S288c
Database: YEASTRACT+
Systematic name: YNL199C
Product: Gcr2p
Targets: 5681 genes: 173 with DNA binding evidence, 5659 with expression evidence, 151 with both
Sign: positive means that the factor raises the gene's expression

LSC2, ENO1, MTM1, TNA1, SAY1, YGR266W, FOL2, YGR273C, COS6, RPL8A, WSC4, YHL017W, OTU2, MRP4, ARG4, ECM12, YHR022C, MAS2, DAP2, YHI9, PUT2, DDE1, SMF2, CIC1, LAM4,
APE4, YHR140W, MRPL6, NMD3, ENO2, SMN1, YIL165C, NIT1, POT1, GUT2, MCM10, FLX1, CSM2, RPI1, RHO3, PRM5, ICE2, MAM33, YIL067C, YIL060W, NEO1, SSM4, TIR3, EPS1, SGN1,
DJP1, DSN1, DAL1, DAL4, DAL7, HXT8, YJL213W, OPT1, PHO90, YJL193W, SWE1, MNN5, MNN11, ATP12, ATG27, CPS1, TOH1, HAL5, SSY5, INO1, RPA34, AIM23, MDV1, RPC17, AVT1,
MRX12, ILV3, SSC1, IME1, JJJ3, JHD2, IBA57, YJR124C, MNS1, PMT4, BAT2, DAL5, PGU1, SRY1, MST1, FAT3, TPO5, EBP2, MCD4, RSM22, GPM1, SDH1, LTV1, RCI50, RAD27,
HAP4, AAT1, HSL1, MBR1, RRP14, YKL063C, MSN4, DCW1, TUL1, MRT4, MRPL13, DAL80, GAP1, HFL1, YSR3, GLG1, UTP30, KTR2, GPT2, YKR075C, MTD1, PRP16, PXL1, UBP11, BAS1,
MHT1, MMP1, YCT1, FPS1, PRP19, BPT1, PUF3, SOF1, YLR001C, THI73, PAM18, AAT2, YLR030W, MEF1, EMP70, GAA1, ALT1, NYV1, PUT1, ACF2, SPE4, ASP3-1, MAS1, UPS2, MSS51,
ATG38, RSA3, RCK2, NEJ1, NNT1, ECM38, EXG1, ACO1, ATG39, MRPL15, BUD6, GAS2, DIC1, DCR2, DUS4, GAG1, URA4, CAR2, ECM7, RPL6B, PDP3, MSC1, TUB1, DUS1, TCB3,
PIF1, NTE1, RRN11, YMD8, OST6, ERG6, HXT2, YMR013W-A, BUD22, MRPL3, ARP9, ISF1, SEG1, PDL32, VBA1, YTA12, UTP15, ATP25, YKU80, POM152, ERG29, GID8, GAT2, NDE1, YMR158C-A,
DNF3, MMT1, SSO2, GCV2, TOM40, YMR206W, YMR209C, MGL2, RNA1, DFG5, RNT1, YMR265C, RSN1, CAT8, DYN3, FET4, YMR321C, LEM3, ATP11, MRPS18, MRPL10, BOR1, MRPL17, KEX2, BNI4,
GCR2, NOP13, YNL162W-A, MPF1, AAH1, NAM9, TOM22, ESBP6, TOM70, NCS2, YNL115C, CYB5, YNL095C, TCB2, IMP4, MSK1, AQR1, SNI445, ALG11, YNL033W, MRP7, LRO1, URK1, ARE2, CPR8,
ALG12, PUL3, YNR068C, BSC5, YOL159C-A, ZPS1, YGK3, MCH4, ZEO1, YOL107W, REX4, BRX1, SIL1, IFM1, PFA4, IZH2, SLG1, YOR008C-A, AUS1, BUB3, SLD7, NRT1, DIA2, TCB1, ECM3,
RKI1, RAS1, RGS2, ADE2, SIA1, ELG1, MDM32, PET123, PNS1, GAC1, TUF1, TOA1, MRM1, PTP2, STE13, HES1, SEC63, OSW1, TRE2, NOP58, SPS4, SFG1, PMT3, FRT1, PUT4,
MSC6, GDS1, YOR365C, ALD4, FEX1, FEX2, SAM3, SAM4, YPL245W, CIN2, ALG5, AFT2, YIG1, ETL1, COX10, TGS1, ATG5, PPT2, NOP53, GIP3, COX11, MRP51, EEB1, SSU1, RPS9A,
GPI2, GCR1, YTA6, UBP16, ALD6, SUR1, LEE1, SSN3, YPL039W, AIM45, SUT2, TIF5, MSF1, TAH18, SMK1, YMC1, ARO7, MDM36, ANT1, SPN1, RRP15, AQY1, HPA2, ECM1, CDC19,
DRS2, MAK16, YAR066W, YAR068W, SRO77, BRN1, MRX3, BOI1, ECM13, FUI1, URA7, PET9, YBL029W, YBL028C, NCL1, ALK2, SLA1, COQ1, DSF2, CHS3, YPK3, FAT1, REG2, HSP26, PFF1,
MIS1, IST2, KHA1, SRS2, PRY1, ICS3, MTR4, GYP6, NFT1, YBR196C-A, TYC1, YDR003W-A, YDR169C-A, YDR182W-A, YGR204C-A, YHL015W-A, YHR022C-A, YIR021W-A, YIL134C-A, YKL183C-A, YLR154W-E, YLR154C-H, YLR264C-A, YLR406C-A, MIN3,
YMR230W-A, YOR032W-A, YAR035C-A, YBL071C-B

RNA-seq analysis - WT vs TF Deletion (indirect evidence; Shin 2021, PMID 33842449). Strain SR7. Condition: Cultures grown to early logarithmic phase in YEP containing 3% galactose. Transcription factor gene deletion. Genes positively regulated (2012):
SEO1, FLO9, NHP6B, YBR090C, PBY1, YBR096W, MMS4, YMC2, IML3, CMD1, ALG1, RAD16, TEF2, PTC4, MEC1, YBR138C, BMT2, YSW1, TBS1, RPB5, SLI15, CDC28, TOS1, YSY6, EXO5,
TYR1, POP7, PEX32, UMP1, RPS6B, SMP1, YBR184W, PCH2, GDT1, NTC20, RPS9B, RPL21A, RIM2, MED8, MSI1, PGI1, COS111, NGR1, MET8, ATG12, PCS60, TDP1, SLX1, DAD3, ERT1,
YBR242W, GPX2, ENP1, SPO23, DUT1, POP4, SHG1, YBR259W, MIC12, BIT2, UBX7, CHK1, DPB3, DUG2, MRPL27, YBR284W, YBR287W, APM3, BSD2, CTP1, YBR292C, VBA2, SUL1, PCA1, PHO89,
PAU24, VAC17, PEX34, KTA1, SPS22, ATG22, MXR2, KCC4, LEU2, YCL002C, YCL001W-A, YCL001W-B, CDC10, CIT2, POL4, SRD1, PET18, MAK31, HTL1, PMP1, RPS14A, ELO2, RBK1, YCR043C, ACL1,
RSC6, YIH1, TAH1, BUD31, SSK22, AHC2, CSM1, YCR087C-A, CDC50, YCR099C, EMA35, YCR101C, YCR102C, ADH7, COS7, SOR2, HXT15, THI13, AAD4, YDL241W, YPD1, GYP7, MFG1, OST4, PTP1,
HO, DTD1, YDL218W, TIM22, GDH2, NOP6, YDL211C, UGA4, NHP2, ACK1, TRM8, MGT1, RPL35A, RBS1, PPH22, MRX19, PCL9, YDL177C, UGA3, MSH5, CCT4, SCM3, RGT2, RPL35B, RDI1,
SRF1, RPP1B, PCL2, HEM25, YDL114W, MSS2, DUN1, RPS16B, RPL13A, RPP1A, RXT3, RPL31A, YET3, BDF2, RPS29B, YDL057W, PBP4, KNH1, NPC2, DIA3, RPN4, ERP3, SLX5, GRX6, PTC1,
NTH1, YRB1, RCR2, RAD57, TRP1, RAD61, RPS11A, REG1, YDR034C-A, ARO3, EHD3, YDR042C, NRG1, HEM13, RPC11, DBF4, CDC34, PST1, EMC10, YOS9, TGL2, UBC5, LCB2, RPS13, OCA6,
PAA1, SNF11, PPH3, SED1, SHU2, TFB5, RRP8, AFR1, SSS1, BMH2, TMS1, PDS1, APC4, DPB4, SWF1, FIN1, YDR131C, RUB1, MTQ2, CTH1, RPA14, YDR157W, NBP2, CWC15, SEC5,
CSN9, NVJ3, PLP1, ATC1, REF2, RKM2, VPS64, SPC19, GCD6, UPC2, AHA1, SPR28, YDR222W, CRF1, HTB1, HTA1, LYS4, FMN1, AMD2, TRS23, YDR248C, YDR249C, PAM1, MET32, CTA1,
YAP6, EXG2, YDR262W, PEX10, DON1, PMP3, RNH202, DPP1, ZIP1, MGP12, INM2, GPI11, HNT2, PMT7, SSF2, IPK1, OMS1, HIM1, MCM21, YFT2, GPI8, FCF1, MRP1, YPS7, ATP22,
SBE2, TRR1, CNL1, SEM1, DXO1, CTS2, VPS74, FRQ1, PHO92, LSM6, SDH6, ARO10, COI1, RPP2B, NKP1, ATO3, SAC7, DIT2, DIT1, RPB7, ERD1, RPL12B, ARO80, DYN2, RPN9,
TIF35, PPM1, THI74, LRS4, DOT1, APT2, ECM11, RPS17B, UTP6, RPS18A, YHP1, TSA2, PFA5, RMT2, TLG1, SDC1, RPL27B, PRP3, SNM1, CWC21, KRE2, VPS60, RIB3, SLD5, RPL37B,
SPG3, GIN4, SPS1, AGE1, API2, SNA2, RBA50, KRE28, HSP31, PAD1, IRC4, YDR541C, YEL075C, RMD6, DLD3, DSF1, HPA3, AVT2, NPR2, PRB1, SOM1, PCM1, SDD1, RPL12A, PAU2,
TCA17, GDA1, UTR4, RAD23, ANP1, HYP2, MTC7, ECM10, BUD16, YEL028W, VMA3, SNU13, YEL023C, TIM9, VAC8, GCN4, VAB2, YEA4, GIM4, IRC22, NOP16, FMP52, NUG1, TMA20, NTF2,
TIR1, PRE1, HEM14, SPC25, SBH2, MIG3, CHZ1, YER034W, EDC2, PHM8, MXR1, MEI4, ACA1, ISD11, RPL34A, HMF1, PET117, FCY21, FCY22, THO1, ICL1, RRT13, TDA2, ALD5, RPS24A,
YOS1, YER076C, MRX1, UTP7, ILV1, PTC2, AIM11, PUP3, RAD51, SHC1, PRS2, UBC6, AST2, RPS8B, RTT105, MAM1, SWI4, LSM4, SPR6, SLX8, RPL23B, SCS2, YER121W, VFA1, COM2,
RPS26B, PMD1, YER135C, YER138W-A, RTR1, MAG1, UBP5, PEA2, COG3, YER158C, BUR6, GCG1, BCK2, GRX4, ISC10, TOG1, PUG1, YER186C, YER187W, YER188W, YFL064C, COS4, DDI3, SNO3, THI5,
AQY3, DAK2, ALR2, SWP82, EMP47, ACT1, RPL22B, STE2, BST1, GAT1, PAU5, YFL019C, MDJ1, YFL012W, HXT10, AUA1, WWM1, SMC1, SEC4, MSH4, SPB4, LOC1, YPI1, YFR012W-A, YFR018C,
ROG3, PES4, RPL2A, RPL29, PRE4, RPN12, YFR054C, COS12, YGL262W, PAU11, YPS5, YGL258W-A, VEL1, ZRT1, PDE1, BRR6, TAD1, EMC4, YGL230C, OST5, MTC3, VRG4, SDT1, CLG1, POX1,
ARO8, RPS26A, YGL185C, STR3, MND1, ATG1, BUD13, SPO74, CUP2, RAD54, YGL159W, RCK1, ARI1, LYS5, RPL9A, GPI10, MRM2, RPL1B, CEG1, MON1, RPS2, GPG1, YGL108C, TOS8, VPS45,
PAN2, MMS2, YGL081W, KXD1, DBP3, RPL7A, DUO1, GEP7, ERV14, TIF4632, RNA15, YGL039W, RPL24A, RPL30, CGR1, BIL2, PDR1, ERG4, MPO1, LEU1, EAT1, VMA7, THG1, RPS25A, GSC2,
TIM21, RPL26B, YGR039W, MTE1, RME1, TAM41, UFD1, SCM4, FMP48, LST7, PEF1, SPR3, ERG25, SPT4, GID10, SLX9, RPL11B, PDC6, DBF2, ASK10, GTF1, NOP7, SRB5, CLB6, YGR117C,
RPS23A, PPT1, YGR127W, FHN1, PHB1, PEX4, PRE9, LSB1, CBF2, THI4, RPL24B, GPC1, RSR1, YGR153W, GTO1, PTI1, RTS3, TRS65, CLC1, PEX35, ERG1, TIM13, BUB1, CRH1, SKI6,
SNG1, SER2, TRX2, RTA1, RPS0A, RSM27, GPI1, PET54, HSV2, AMA1, BNS1, NAS6, YHB1, MIC26, SPG1, PEX21, NOP19, ENO1, SAY1, YGR266W, FOL2, HUA1, EFG1, YGR273C, RTT102,
CAB4, SCW4, PXR1, BGL2, IMA1, MAL13, MAL12, COS6, YHL049C, ARN2, PAU13, ECM34, YHL042W, YHL041W, EFM1, VMR1, GOS1, RIM101, APM2, DUR3, RPS20, YHL012W, PRS3, QCR10, STP2,
RPL27A, VPS29, YHR020W, RPS27B, YHR022C, YHI9, SLT2, YHK8, CUP1-1, CUP1-2, VMA22, GIC1, PAN5, PCL5, NOP10, PPE1, YHR078W, SAE3, LRP1, RPF1, GAR1, HXT1, HXT5, PAL2, GEP4,
CDC12, ERP5, DMA1, ORC6, LSM12, CIA2, YHR125W, ANS1, YHS7, ECM14, NSG1, WSS1, YCK1, ARO9, YHR138C, RPL42B, CHS7, RPC10, DCD1, MRPL6, IMP3, SKG6, PEX28, SPO16, RTT107,
LIN1, REC104, PEX18, MPC2, THP2, DBP8, SPC97, ENO2, YHR180W, SVP26, RGD3, SSP1, PFS1, IKI1, CTF8, AIM46, SMN1, RPS4B, MNL1, BAT1, CRG1, YHR210C, FLO5, YHR214W, PHO12,
VTH1, IMA3, CSS1, POT1, RPL40A, ATG32, PAN6, NDC80, AXL2, REV7, RPL16A, CSM2, FKH1, SIM1, POG1, QDR2, QDR1, RPI1, RHO3, PRM5, POR2, SDP1, COX5B, HPM1, SEC24,
YIL108W, PFK26, MOB1, XBP1, FYV10, BMT5, YIL092W, CAB2, AIR1, SPO22, HOP1, PCI8, RPS24B, EFM4, YRB2, ARC15, YIL059C, RGI2, GPP1, RPL34B, PCL7, DFG10, EMA17, YKE4, TIM44,
HIS6, FAF1, RPL2B, PDR11, YIL012W, TIR3, DOT5, URM1, EPS1, BET1, SGN1, IST3, MSL1, SQT1, YAP5, FLO11, INA22, MND2, YVH1, DAL1, DAL4, DAL7, GTT1, YPS6, PAU15,
YIR042C, VTH2, IMA4, HXT9, REE1, HXT8, YJL206C, RCY1, MBB1, SOP4, RPS14B, RPS22A, RPL39, SWE1, MNN5, ATG36, GON7, MNN11, RBH1, ATP12, PFD1, ATG27, RPL17B, KRE9, RFA3,
CPS1, TOH1, JJJ2, FMP33, PIR5, HSP150, CIS3, FBP26, DAS1, ROQ1, TIM17, RPB4, GLG2, RPS21B, YJL132W, URA2, PBS2, NIT2, ALB1, YJL118W, NCA3, ASF1, PRM10, YJL107C, IME2,
SET4, PAM16, GSM1, GSH1, CHS6, SAP185, MRPL49, APS3, PET130, MAD3, RPC17, CTK2, SYS1, COX16, POL31, SUI2, TDH2, MET3, CAL4, ESS1, RBH2, CPR7, HUL4, POL32, VPS55,
TAH11, RAD7, KCH1, APS2, MNN14, RPA12, YAE1, EAF6, IME1, RPL43B, SFC1, JJJ3, YUH1, PXP2, ILM1, JHD2, RPS5, YJR124C, YJR128W, STR2, YJR142W, RPS4A, BAT2, YJR149W, DAN1,
THI11, HXT16, SOR1, PAU16, YKL222C, MCH2, FRE2, SRY1, URA1, YRA2, SAC1, STE6, CBT1, YKT6, SDS22, DPH2, CNB1, PXA2, FAT3, MTR2, ASH1, LOT5, PRS1, RPL17A, LST4,
MRP49, PIR1, PIR3, YKL162C, KDX1, ELF1, RCN1, RPS27A, GPM1, RPC25, CTK1, RCI50, YPK1, DGR2, OAC1, PRR1, RAD27, ABF1, KTI12, YKL107W, GFA1, HSL1, UTP11, MTC2, CWP2,
CWP1, YJU2, YJU3, CUE2, MIF2, CYT2, SRX1, HOT13, SMY1, OSI1, YKL070W, YKL069W, YET1, MNR2, YKL063C, FBA1, TOA2, SFK1, CSE4, ANR2, DCW1, PRI2, PHD1, VPS24, NFU1,
MFI2, ARC19, PRP40, MRT4, LAC1, CAP1, SFT1, RPL14A, MET14, OSH6, ECM9, MEH1, PRY2, NTR2, GCN3, GMH1, DAL80, DID2, KAE1, GAP1, SHB17, UIP5, PLN1, FMP46, YSR3,
RHO4, KTR2, TFA2, LAS1, OAF3, BET3, MET1, DRE2, YKR075C, ECM4, MSA2, TRZ1, RPF2, DAD2, PXL1, SRL3, SRP40, RPL40B, PCK1, SKG1, FLO10, GEX2, AYT1, MHT1, MMP1,
GTT2, JLP1, YLL056C, YLL053C, FRE6, COF1, LDB18, RNP1, RPL8B, GRC3, ISA1, PAU17, HIF1, BPT1, EMC6, YEH1, LMO1, SPO75, CMS1, SSK1, NSE1, RLP24, TEN1, MEU1, SNF7,
SED5, YLR030W, YLR031W, SMF3, YLR036C, PAU23, RPS0B, MLO50, FCF2, OSW2, REX2, RPL22A, PER33, FYV7, XYL2, RFU1, BUD20, RPL10, SUL2, NYV1, CHA4, MIM2, REX3, YLR108C, AHP1,
CCW12, HOG1, SRN2, YPS3, SLX4, TIS11, NHA1, ACF2, SPE4, SMD3, STM1, PCD1, RNH203, ASP3-1, ASP3-2, ASP3-3, ASP3-4, MAS1, SHH4, PUS5, RPS31, APS1, DPH5, TAG1, IDP2,
YLR179C, SAM1, VTA1, RPL37A, EMG1, NCW2, PWP1, MSS51, QRI5, ENT2, CRR1, FRE1, CPR6, COA4, CCC1, BUR2, ADY4, CDC42, EST1, MAP1, CDD1, ERF2, IRC20, SSP120, NDL1,
YLR257W, LCB5, TMA7, RED1, RPS28B, NEJ1, BOP2, SEC22, PIG1, PUT7, ECI1, NNT1, YLR287C, RPS30A, MEC3, COQ11, GSP1, YLR297W, YHC1, ECM38, EXG1, CDA1, CDA2, SPH1, EST2,
CWC24, RPL38, YLR326W, MID2, RPS25B, SGD1, VRP1, SPO77, FKS1, GAS2, RPL26A, CIS1, DIC1, ATG33, NMD4, YLR363W-A, ARC18, ELO3, PSY3, FBP1, SMC6, RPS29A, STE23, CCW14, SEI1,
RPL31B, BER1, PUN1, YLR415C, VPS36, TDA5, ATG23, TSR2, DIF1, CAR2, RPS1A, SIR3, ECM7, VMA6, RPL6B, FPR4, RIF2, PDP3, YLR456W, GAB1, YLR460C, PAU4, YML131W, PGA3, GTR1,
YML119W, NAB6, DAT1, BUL2, YML108W, PML39, URA5, CUE4, TAF13, GIM5, PRE8, UFO1, YML083C, CPR3, BET5, RPL6A, COG8, ERV41, TEM1, RPS1B, OGG1, CMP2, CAT2, CGI121, RAD52,
RPS18B, RPS17A, APT1, UNG1, PPZ1, TAF11, RAD33, ERG6, AIM34, TAF4, PLB2, ADI1, ANY1, HXT2, SPO20, PEX9, MAC1, MSS1, MRPL3, RSF1, RCH1, IMP2, MIH1, CCS1, ARA2,
CSM3, STB2, BUB2, AVO2, IRC21, SDD2, PDS5, VPS20, SEC14, YMR082C, YMR084W, YMR085W, SNO1, SNZ1, SRT1, LAF1, YMR103C, YPK2, SPG4, EUC1, FOL3, YMR114C, SHH3, ASI1, NCW1,
EPO1, RRB1, JLP2, GAT2, RIM11, RPL13B, RPS16A, FDO1, LDO45, LDO16, TPP1, MRPS8, YMR158C-A, ATG16, ALD2, HOT1, PAI3, SIP18, ECM5, MMT1, FPY1, SPT21, CTL1, YMR181C, RGM1,
SSO2, RTP1, SPG5, GYL1, RPL36A, VTI1, ROT1, RAD14, ERG2, TOM40, ERG12, FMP42, FSH2, UBP8, RPS10B, DFG5, YHM2, RPL20A, ADG3, GFD1, ROY1, TIF11, YMR265C, BUL1, ATR2,
GPI12, YKU70, MRPL33, ABZ2, HAS1, GOT1, HER2, JNM1, DYN3, ADH2, SCW10, FKS3, UPA2, ELP6, YMR315W, DIA1, YMR317W, ADH6, SNO4, ERR3, PAU19, DDI2, SNO2, THI12, AAD14,
PFA3, LEM3, KRE1, HXT14, DAL82, RFA2, ZIM17, STB1, MCK1, MRPS18, BXI1, RPS19B, TOS6, RIM21, MSB3, MID1, PCL1, POP3, HCH1, MET2, ALP1, ORC5, LTO1, ATX1, RTC4,
RAD50, RPA49, NAR1, YTP1, YNL234W, URE2, JJJ1, ATG4, RRG9, YNL208W, RIO2, RTT106, SPS18, SPS19, GCR2, SLZ1, CHS1, DUG3, YNL190W, IPI3, PBR1, RPS3, TDA7, NOP13, SKO1,
BNI5, YNL165W, IBD2, YNL162W-A, RPL42A, ASI2, IGO1, CUZ1, YNL146W, AAH1, FPR1, FYV6, NRK1, TEP1, SPC98, NAF1, MRP35, NCS2, MLS1, YNL115C, RPC19, NOP15, LEU4, OCA1, RPS7B,
YNL095C, YPT53, YNL092W, END3, NIS1, APJ1, MLF3, TOM7, RPL16B, YDJ1, MTQ1, YNL058C, OCA2, MSG5, YNL046W, BOP3, NCE103, SIW14, HHF2, KTR5, RCM1, ARK1, SPO1, IDP3, SIS1,
LST8, PET8, ATO2, RPC34, SWM2, VPS27, CSE2, PHO91, YNR014W, RCF2, CPR8, HUB1, RSM19, ESF2, MNT4, FRE4, PUL3, YNR064C, YNR065C, YNR066C, YNR068C, BSC5, PDR18, MAN2, AAD15,
YOL163W, YOL162W, YOL160W, YOL159C-A, CSS3, IMA2, HXT11, HPF1, PEX11, PSF3, RRP40, CDC33, MED7, HRT1, GAS4, YOL131W, VPS68, YGK3, RPL25, MDH2, TRM13, TRM11, SMF1, RPS19A, RPL18A,
SKM1, MSB4, MDY2, SHR5, ZEO1, INO4, YOL107W, PKH2, RFC4, SPO21, MSH2, MHF1, YOL085C, ATG34, REX4, ATP19, BRX1, SDH5, APM4, PRS5, PSH1, DDR2, RRT8, LDS2, PSK2,
PEX15, NTG2, NOP12, RPS15, RPP2A, PRE6, OPI10, GAS5, MIM1, YOL024W, TOS7, ESC8, CMK2, IRC10, YOL014W, CSI2, RPB11, PFA4, IZH2, PHO80, YSP3, UTP23, SGT2, SLG1, TIR4,
TIR2, YOR012W, ERP4, ROD1, YOR019W, HSP10, BUB3, STI1, CIN5, DFG16, HMS1, EXO1, AKR2, SHE4, PEP12, CKB2, GLO4, IRC23, STD1, ETT1, TMC1, LPL1, CKA2, YOR062C, ALG8,
CDC21, ATX2, DIA2, LPX1, OST3, VPS21, RKI1, RPS7A, CRC1, OST2, PIN2, YOR105W, VAM3, TRS33, IAH1, BAG7, SIA1, RUP1, LSC1, PNO1, SPP2, SMP3, MRPL23, ATG40, PDR5,
PUP1, PET123, PNS1, YRR1, RPS28A, MPC54, DCI1, RPS30B, PEX27, SLK19, LIP5, MCA1, RET1, PTP2, NPT1, RPB10, SAS5, RCN2, MCT1, ODC2, RPB8, ISU2, RPL33B, HES1, YOR238W,
DGA1, SRL1, TMA16, NAT5, HNT3, FSF1, CAF20, RFM1, PLP2, YOR283W, YOR292C, RPS10A, RRS1, TIM18, MUM3, BUD7, YOR302W, CPA1, BIL1, MCH5, RPL20B, COT1, HSH49, SNC2, PDR10,
SCD5, YOR338W, RPA43, REV1, CIN1, MEK1, SOG2, GDS1, SNX3, HAP5, YOR365C, RAD17, RPS12, ALD4, RDR1, FIT3, YOR385W, YOR387C, FDH1, YOR389W, HSP33, ERR1, ERR2, HSP32, YPL278C,
SAM3, PBI1, ACM1, DIM1, YPL264C, THI21, YPL257W, CLN2, HFI1, VIK1, RPL36B, RBD2, YPL245W, IQG1, CIN2, YAR1, NSL1, SSO1, USV1, YPL229W, ALG5, GRE1, YPL216W, THI6, LEA1,
NIP7, PGC1, TPK2, AFT2, YIG1, CSM4, RPL7B, OXR1, PRM3, POS5, RTC6, PPQ1, TRE1, SPT14, OYE3, DAP1, REV3, SVS1, PET20, PEP4, RAD53, RRD2, ATG5, PPT2, POC4,
RPL33A, FRK1, MKK2, ISU1, RPL5, HHO1, SPC29, RNY1, VPS30, IDI1, HOS3, PEX25, GDE1, DPC25, INA17, RPS6A, RLM1, YPL088W, BRO1, RPS9A, RPL21B, GPI2, YPL071C, MUK1, YPL068C,
HTC1, RGL1, CWC27, GRX5, LEE1, KTR6, OAZ1, ARL3, MNN9, SGF11, MRX11, EGD1, PMA2, YFS1, SRL4, RMI1, SWI1, SNF8, HAT1, CIT3, PDH1, HAL1, ICL2, YPR015C, RLF2,
ATP20, GLN1, ERV2, RPL43A, THP3, MCM16, MSF1, ATG11, JID1, FCY1, YPR063C, SPE3, OPY2, YPR078C, TEF1, ASA1, ASR1, RDS3, YPR099C, SNT309, RPL11A, MRI1, THI22, YPR127W, ANT1,
SCD6, NAT3, RPS23B, MSS18, KAR3, YPR148C, PIN3, CUR1, KRE6, TIF3, RHO1, MET16, JIP5, AOS1, SMX3, PZF1, MLC2, HPA2, YPR195C, YPR196W, SGE1, ARR1, ARR2, ARR3, HED1,
SNR84, COX3, GDH3, ECM1, FLC2, BOL3, BOL1, CYC3, CDC19, YAL037W, POP5, SNC1, CYS3, SPO7, EFB1, SEN34, PAU7, UIP3, FLO1, YAR066W, YAR068W, PHO11, MIX23, ECM21, RPL32,
MRP21, AVT5, RPL23A, ATG8, RPS8A, KTI11, PRS4, UBP13, SKT5, YEL1, CMC2, IAI11, YBL055C, TOD6, MOH1, RRT1, FUI1, PRE7, MRPL16, STU1, YBL029W, YBL028C, RPL19B, LSM2, RRN10,
POP8, ALK2, HTA2, HTB2, ECM15, GPI18, RCR1, DSF2, FLR1, HHF1, HHT1, YBR013C, GAL7, GAL10, POA1, CHS3, HMT1, CSG2, ZTA1, FMP23, RPS11B, REG2, TSC3, TRM7, CNM1,
BAP2, ALG14, YBR071W, RDH54, ECM8, SLM4, ECM33, RPL19A, AAC3, YBR085C-A, POL30, SRS2, DPB11, SIP4, IML2, PSF2, BNA3, YHC3, BIT61, LOH1, IRC18, ECM19, NFT1, YKR104W, YCL012C,
YCR024C-B, EGO2, YCR095W-A, YDR003W-A, YDR524C-B, YER160C, YGR161C-D, YFL041W-A, YGL007C-A, MIN10, YGL188C-A, SOE1, YGR038C-B, LSO2, YGR240C-A, YHR050W-A, NBL1, DPI8, MCO6, YKL068W-A, YLR035C-A, HSK3, DPA10, YLR342W-A, YLR361C-A,
YLR406C-A, ERI1, YMR175W-A, MIN3, YMR315W-A, SNR18, KSH1, YOL166W-A, MIP6, MCO10, YOR142W-B, YOR381W-A, COA2, YPL119C-A, YAL063C-A, MNC1, SNR24, SNR31, SNR41, SNR46, SNR51, SNR55, SNR59, SNR61, SNR67,
SNR68, SNR70, SUS1, YBR012W-B, YDR210C-D, YGR174W-A, YHR214C-B, YOR034C-A, YNCG0023C, YNCJ0002C, YNCM0007C, YNCG0003C, YNCM0025C, YNCP0010W, YNCL0034W, YNCB0012W, YNCK0003W, YNCN0003W, YNCE0014W, YNCK0006C, YNCH0004C, YNCH0015W, YNCG0002C, YNCD0007C, RNA170,
MIN6, WIP1, MIN7, YCL048W-A, CMI8, YEL009C-A, YER145C-A, YLR146W-A, YPR145C-A, YPR170W-B, YHR054C-B, YHR052C-B

RNA-seq analysis - WT vs TF Deletion (indirect evidence; Shin 2021, PMID 33842449). Strain SR7. Condition: A colony of yeast cells was pre-cultured in 5 mL YPD for 24 h at 30°C and 250 rpm. The culture containing 25 or 2.5 mg cells  was centrifuged at 15,000 rpm for 1 min at 4°C. The cells were resuspended in 50 mL YPX (40 g/L xylose) in a 250 mL Erlenmeyer flask. RNA was extracted from exponentially growing 0.5 mg cells. Transcription factor gene deletion. Genes positively regulated (2012):
SEO1, FLO9, NHP6B, YBR090C, PBY1, YBR096W, MMS4, YMC2, IML3, CMD1, ALG1, RAD16, TEF2, PTC4, MEC1, YBR138C, BMT2, YSW1, TBS1, RPB5, SLI15, CDC28, TOS1, YSY6, EXO5,
TYR1, POP7, PEX32, UMP1, RPS6B, SMP1, YBR184W, PCH2, GDT1, NTC20, RPS9B, RPL21A, RIM2, MED8, MSI1, PGI1, COS111, NGR1, MET8, ATG12, PCS60, TDP1, SLX1, DAD3, ERT1,
YBR242W, GPX2, ENP1, SPO23, DUT1, POP4, SHG1, YBR259W, MIC12, BIT2, UBX7, CHK1, DPB3, DUG2, MRPL27, YBR284W, YBR287W, APM3, BSD2, CTP1, YBR292C, VBA2, SUL1, PCA1, PHO89,
PAU24, VAC17, PEX34, KTA1, SPS22, ATG22, MXR2, KCC4, LEU2, YCL002C, YCL001W-A, YCL001W-B, CDC10, CIT2, POL4, SRD1, PET18, MAK31, HTL1, PMP1, RPS14A, ELO2, RBK1, YCR043C, ACL1,
RSC6, YIH1, TAH1, BUD31, SSK22, AHC2, CSM1, YCR087C-A, CDC50, YCR099C, EMA35, YCR101C, YCR102C, ADH7, COS7, SOR2, HXT15, THI13, AAD4, YDL241W, YPD1, GYP7, MFG1, OST4, PTP1,
HO, DTD1, YDL218W, TIM22, GDH2, NOP6, YDL211C, UGA4, NHP2, ACK1, TRM8, MGT1, RPL35A, RBS1, PPH22, MRX19, PCL9, YDL177C, UGA3, MSH5, CCT4, SCM3, RGT2, RPL35B, RDI1,
SRF1, RPP1B, PCL2, HEM25, YDL114W, MSS2, DUN1, RPS16B, RPL13A, RPP1A, RXT3, RPL31A, YET3, BDF2, RPS29B, YDL057W, PBP4, KNH1, NPC2, DIA3, RPN4, ERP3, SLX5, GRX6, PTC1,
NTH1, YRB1, RCR2, RAD57, TRP1, RAD61, RPS11A, REG1, YDR034C-A, ARO3, EHD3, YDR042C, NRG1, HEM13, RPC11, DBF4, CDC34, PST1, EMC10, YOS9, TGL2, UBC5, LCB2, RPS13, OCA6,
PAA1, SNF11, PPH3, SED1, SHU2, TFB5, RRP8, AFR1, SSS1, BMH2, TMS1, PDS1, APC4, DPB4, SWF1, FIN1, YDR131C, RUB1, MTQ2, CTH1, RPA14, YDR157W, NBP2, CWC15, SEC5,
CSN9, NVJ3, PLP1, ATC1, REF2, RKM2, VPS64, SPC19, GCD6, UPC2, AHA1, SPR28, YDR222W, CRF1, HTB1, HTA1, LYS4, FMN1, AMD2, TRS23, YDR248C, YDR249C, PAM1, MET32, CTA1,
YAP6, EXG2, YDR262W, PEX10, DON1, PMP3, RNH202, DPP1, ZIP1, MGP12, INM2, GPI11, HNT2, PMT7, SSF2, IPK1, OMS1, HIM1, MCM21, YFT2, GPI8, FCF1, MRP1, YPS7, ATP22,
SBE2, TRR1, CNL1, SEM1, DXO1, CTS2, VPS74, FRQ1, PHO92, LSM6, SDH6, ARO10, COI1, RPP2B, NKP1, ATO3, SAC7, DIT2, DIT1, RPB7, ERD1, RPL12B, ARO80, DYN2, RPN9,
TIF35, PPM1, THI74, LRS4, DOT1, APT2, ECM11, RPS17B, UTP6, RPS18A, YHP1, TSA2, PFA5, RMT2, TLG1, SDC1, RPL27B, PRP3, SNM1, CWC21, KRE2, VPS60, RIB3, SLD5, RPL37B,
SPG3, GIN4, SPS1, AGE1, API2, SNA2, RBA50, KRE28, HSP31, PAD1, IRC4, YDR541C, YEL075C, RMD6, DLD3, DSF1, HPA3, AVT2, NPR2, PRB1, SOM1, PCM1, SDD1, RPL12A, PAU2,
TCA17, GDA1, UTR4, RAD23, ANP1, HYP2, MTC7, ECM10, BUD16, YEL028W, VMA3, SNU13, YEL023C, TIM9, VAC8, GCN4, VAB2, YEA4, GIM4, IRC22, NOP16, FMP52, NUG1, TMA20, NTF2,
TIR1, PRE1, HEM14, SPC25, SBH2, MIG3, CHZ1, YER034W, EDC2, PHM8, MXR1, MEI4, ACA1, ISD11, RPL34A, HMF1, PET117, FCY21, FCY22, THO1, ICL1, RRT13, TDA2, ALD5, RPS24A,
YOS1, YER076C, MRX1, UTP7, ILV1, PTC2, AIM11, PUP3, RAD51, SHC1, PRS2, UBC6, AST2, RPS8B, RTT105, MAM1, SWI4, LSM4, SPR6, SLX8, RPL23B, SCS2, YER121W, VFA1, COM2,
RPS26B, PMD1, YER135C, YER138W-A, RTR1, MAG1, UBP5, PEA2, COG3, YER158C, BUR6, GCG1, BCK2, GRX4, ISC10, TOG1, PUG1, YER186C, YER187W, YER188W, YFL064C, COS4, DDI3, SNO3, THI5,
AQY3, DAK2, ALR2, SWP82, EMP47, ACT1, RPL22B, STE2, BST1, GAT1, PAU5, YFL019C, MDJ1, YFL012W, HXT10, AUA1, WWM1, SMC1, SEC4, MSH4, SPB4, LOC1, YPI1, YFR012W-A, YFR018C,
ROG3, PES4, RPL2A, RPL29, PRE4, RPN12, YFR054C, COS12, YGL262W, PAU11, YPS5, YGL258W-A, VEL1, ZRT1, PDE1, BRR6, TAD1, EMC4, YGL230C, OST5, MTC3, VRG4, SDT1, CLG1, POX1,
ARO8, RPS26A, YGL185C, STR3, MND1, ATG1, BUD13, SPO74, CUP2, RAD54, YGL159W, RCK1, ARI1, LYS5, RPL9A, GPI10, MRM2, RPL1B, CEG1, MON1, RPS2, GPG1, YGL108C, TOS8, VPS45,
PAN2, MMS2, YGL081W, KXD1, DBP3, RPL7A, DUO1, GEP7, ERV14, TIF4632, RNA15, YGL039W, RPL24A, RPL30, CGR1, BIL2, PDR1, ERG4, MPO1, LEU1, EAT1, VMA7, THG1, RPS25A, GSC2,
TIM21, RPL26B, YGR039W, MTE1, RME1, TAM41, UFD1, SCM4, FMP48, LST7, PEF1, SPR3, ERG25, SPT4, GID10, SLX9, RPL11B, PDC6, DBF2, ASK10, GTF1, NOP7, SRB5, CLB6, YGR117C,
RPS23A, PPT1, YGR127W, FHN1, PHB1, PEX4, PRE9, LSB1, CBF2, THI4, RPL24B, GPC1, RSR1, YGR153W, GTO1, PTI1, RTS3, TRS65, CLC1, PEX35, ERG1, TIM13, BUB1, CRH1, SKI6,
SNG1, SER2, TRX2, RTA1, RPS0A, RSM27, GPI1, PET54, HSV2, AMA1, BNS1, NAS6, YHB1, MIC26, SPG1, PEX21, NOP19, ENO1, SAY1, YGR266W, FOL2, HUA1, EFG1, YGR273C, RTT102,
CAB4, SCW4, PXR1, BGL2, IMA1, MAL13, MAL12, COS6, YHL049C, ARN2, PAU13, ECM34, YHL042W, YHL041W, EFM1, VMR1, GOS1, RIM101, APM2, DUR3, RPS20, YHL012W, PRS3, QCR10, STP2,
RPL27A, VPS29, YHR020W, RPS27B, YHR022C, YHI9, SLT2, YHK8, CUP1-1, CUP1-2, VMA22, GIC1, PAN5, PCL5, NOP10, PPE1, YHR078W, SAE3, LRP1, RPF1, GAR1, HXT1, HXT5, PAL2, GEP4,
CDC12, ERP5, DMA1, ORC6, LSM12, CIA2, YHR125W, ANS1, YHS7, ECM14, NSG1, WSS1, YCK1, ARO9, YHR138C, RPL42B, CHS7, RPC10, DCD1, MRPL6, IMP3, SKG6, PEX28, SPO16, RTT107,
LIN1, REC104, PEX18, MPC2, THP2, DBP8, SPC97, ENO2, YHR180W, SVP26, RGD3, SSP1, PFS1, IKI1, CTF8, AIM46, SMN1, RPS4B, MNL1, BAT1, CRG1, YHR210C, FLO5, YHR214W, PHO12,
VTH1, IMA3, CSS1, POT1, RPL40A, ATG32, PAN6, NDC80, AXL2, REV7, RPL16A, CSM2, FKH1, SIM1, POG1, QDR2, QDR1, RPI1, RHO3, PRM5, POR2, SDP1, COX5B, HPM1, SEC24,
YIL108W, PFK26, MOB1, XBP1, FYV10, BMT5, YIL092W, CAB2, AIR1, SPO22, HOP1, PCI8, RPS24B, EFM4, YRB2, ARC15, YIL059C, RGI2, GPP1, RPL34B, PCL7, DFG10, EMA17, YKE4, TIM44,
HIS6, FAF1, RPL2B, PDR11, YIL012W, TIR3, DOT5, URM1, EPS1, BET1, SGN1, IST3, MSL1, SQT1, YAP5, FLO11, INA22, MND2, YVH1, DAL1, DAL4, DAL7, GTT1, YPS6, PAU15,
YIR042C, VTH2, IMA4, HXT9, REE1, HXT8, YJL206C, RCY1, MBB1, SOP4, RPS14B, RPS22A, RPL39, SWE1, MNN5, ATG36, GON7, MNN11, RBH1, ATP12, PFD1, ATG27, RPL17B, KRE9, RFA3,
CPS1, TOH1, JJJ2, FMP33, PIR5, HSP150, CIS3, FBP26, DAS1, ROQ1, TIM17, RPB4, GLG2, RPS21B, YJL132W, URA2, PBS2, NIT2, ALB1, YJL118W, NCA3, ASF1, PRM10, YJL107C, IME2,
SET4, PAM16, GSM1, GSH1, CHS6, SAP185, MRPL49, APS3, PET130, MAD3, RPC17, CTK2, SYS1, COX16, POL31, SUI2, TDH2, MET3, CAL4, ESS1, RBH2, CPR7, HUL4, POL32, VPS55,
TAH11, RAD7, KCH1, APS2, MNN14, RPA12, YAE1, EAF6, IME1, RPL43B, SFC1, JJJ3, YUH1, PXP2, ILM1, JHD2, RPS5, YJR124C, YJR128W, STR2, YJR142W, RPS4A, BAT2, YJR149W, DAN1,
THI11, HXT16, SOR1, PAU16, YKL222C, MCH2, FRE2, SRY1, URA1, YRA2, SAC1, STE6, CBT1, YKT6, SDS22, DPH2, CNB1, PXA2, FAT3, MTR2, ASH1, LOT5, PRS1, RPL17A, LST4,
MRP49, PIR1, PIR3, YKL162C, KDX1, ELF1, RCN1, RPS27A, GPM1, RPC25, CTK1, RCI50, YPK1, DGR2, OAC1, PRR1, RAD27, ABF1, KTI12, YKL107W, GFA1, HSL1, UTP11, MTC2, CWP2,
CWP1, YJU2, YJU3, CUE2, MIF2, CYT2, SRX1, HOT13, SMY1, OSI1, YKL070W, YKL069W, YET1, MNR2, YKL063C, FBA1, TOA2, SFK1, CSE4, ANR2, DCW1, PRI2, PHD1, VPS24, NFU1,
MFI2, ARC19, PRP40, MRT4, LAC1, CAP1, SFT1, RPL14A, MET14, OSH6, ECM9, MEH1, PRY2, NTR2, GCN3, GMH1, DAL80, DID2, KAE1, GAP1, SHB17, UIP5, PLN1, FMP46, YSR3,
RHO4, KTR2, TFA2, LAS1, OAF3, BET3, MET1, DRE2, YKR075C, ECM4, MSA2, TRZ1, RPF2, DAD2, PXL1, SRL3, SRP40, RPL40B, PCK1, SKG1, FLO10, GEX2, AYT1, MHT1, MMP1,
GTT2, JLP1, YLL056C, YLL053C, FRE6, COF1, LDB18, RNP1, RPL8B, GRC3, ISA1, PAU17, HIF1, BPT1, EMC6, YEH1, LMO1, SPO75, CMS1, SSK1, NSE1, RLP24, TEN1, MEU1, SNF7,
SED5, YLR030W, YLR031W, SMF3, YLR036C, PAU23, RPS0B, MLO50, FCF2, OSW2, REX2, RPL22A, PER33, FYV7, XYL2, RFU1, BUD20, RPL10, SUL2, NYV1, CHA4, MIM2, REX3, YLR108C, AHP1,
CCW12, HOG1, SRN2, YPS3, SLX4, TIS11, NHA1, ACF2, SPE4, SMD3, STM1, PCD1, RNH203, ASP3-1, ASP3-2, ASP3-3, ASP3-4, MAS1, SHH4, PUS5, RPS31, APS1, DPH5, TAG1, IDP2,
YLR179C, SAM1, VTA1, RPL37A, EMG1, NCW2, PWP1, MSS51, QRI5, ENT2, CRR1, FRE1, CPR6, COA4, CCC1, BUR2, ADY4, CDC42, EST1, MAP1, CDD1, ERF2, IRC20, SSP120, NDL1,
YLR257W, LCB5, TMA7, RED1, RPS28B, NEJ1, BOP2, SEC22, PIG1, PUT7, ECI1, NNT1, YLR287C, RPS30A, MEC3, COQ11, GSP1, YLR297W, YHC1, ECM38, EXG1, CDA1, CDA2, SPH1, EST2,
CWC24, RPL38, YLR326W, MID2, RPS25B, SGD1, VRP1, SPO77, FKS1, GAS2, RPL26A, CIS1, DIC1, ATG33, NMD4, YLR363W-A, ARC18, ELO3, PSY3, FBP1, SMC6, RPS29A, STE23, CCW14, SEI1,
RPL31B, BER1, PUN1, YLR415C, VPS36, TDA5, ATG23, TSR2, DIF1, CAR2, RPS1A, SIR3, ECM7, VMA6, RPL6B, FPR4, RIF2, PDP3, YLR456W, GAB1, YLR460C, PAU4, YML131W, PGA3, GTR1,
YML119W, NAB6, DAT1, BUL2, YML108W, PML39, URA5, CUE4, TAF13, GIM5, PRE8, UFO1, YML083C, CPR3, BET5, RPL6A, COG8, ERV41, TEM1, RPS1B, OGG1, CMP2, CAT2, CGI121, RAD52,
RPS18B, RPS17A, APT1, UNG1, PPZ1, TAF11, RAD33, ERG6, AIM34, TAF4, PLB2, ADI1, ANY1, HXT2, SPO20, PEX9, MAC1, MSS1, MRPL3, RSF1, RCH1, IMP2, MIH1, CCS1, ARA2,
CSM3, STB2, BUB2, AVO2, IRC21, SDD2, PDS5, VPS20, SEC14, YMR082C, YMR084W, YMR085W, SNO1, SNZ1, SRT1, LAF1, YMR103C, YPK2, SPG4, EUC1, FOL3, YMR114C, SHH3, ASI1, NCW1,
EPO1, RRB1, JLP2, GAT2, RIM11, RPL13B, RPS16A, FDO1, LDO45, LDO16, TPP1, MRPS8, YMR158C-A, ATG16, ALD2, HOT1, PAI3, SIP18, ECM5, MMT1, FPY1, SPT21, CTL1, YMR181C, RGM1,
SSO2, RTP1, SPG5, GYL1, RPL36A, VTI1, ROT1, RAD14, ERG2, TOM40, ERG12, FMP42, FSH2, UBP8, RPS10B, DFG5, YHM2, RPL20A, ADG3, GFD1, ROY1, TIF11, YMR265C, BUL1, ATR2,
GPI12, YKU70, MRPL33, ABZ2, HAS1, GOT1, HER2, JNM1, DYN3, ADH2, SCW10, FKS3, UPA2, ELP6, YMR315W, DIA1, YMR317W, ADH6, SNO4, ERR3, PAU19, DDI2, SNO2, THI12, AAD14,
PFA3, LEM3, KRE1, HXT14, DAL82, RFA2, ZIM17, STB1, MCK1, MRPS18, BXI1, RPS19B, TOS6, RIM21, MSB3, MID1, PCL1, POP3, HCH1, MET2, ALP1, ORC5, LTO1, ATX1, RTC4,
RAD50, RPA49, NAR1, YTP1, YNL234W, URE2, JJJ1, ATG4, RRG9, YNL208W, RIO2, RTT106, SPS18, SPS19, GCR2, SLZ1, CHS1, DUG3, YNL190W, IPI3, PBR1, RPS3, TDA7, NOP13, SKO1,
BNI5, YNL165W, IBD2, YNL162W-A, RPL42A, ASI2, IGO1, CUZ1, YNL146W, AAH1, FPR1, FYV6, NRK1, TEP1, SPC98, NAF1, MRP35, NCS2, MLS1, YNL115C, RPC19, NOP15, LEU4, OCA1, RPS7B,
YNL095C, YPT53, YNL092W, END3, NIS1, APJ1, MLF3, TOM7, RPL16B, YDJ1, MTQ1, YNL058C, OCA2, MSG5, YNL046W, BOP3, NCE103, SIW14, HHF2, KTR5, RCM1, ARK1, SPO1, IDP3, SIS1,
LST8, PET8, ATO2, RPC34, SWM2, VPS27, CSE2, PHO91, YNR014W, RCF2, CPR8, HUB1, RSM19, ESF2, MNT4, FRE4, PUL3, YNR064C, YNR065C, YNR066C, YNR068C, BSC5, PDR18, MAN2, AAD15,
YOL163W, YOL162W, YOL160W, YOL159C-A, CSS3, IMA2, HXT11, HPF1, PEX11, PSF3, RRP40, CDC33, MED7, HRT1, GAS4, YOL131W, VPS68, YGK3, RPL25, MDH2, TRM13, TRM11, SMF1, RPS19A, RPL18A,
SKM1, MSB4, MDY2, SHR5, ZEO1, INO4, YOL107W, PKH2, RFC4, SPO21, MSH2, MHF1, YOL085C, ATG34, REX4, ATP19, BRX1, SDH5, APM4, PRS5, PSH1, DDR2, RRT8, LDS2, PSK2,
PEX15, NTG2, NOP12, RPS15, RPP2A, PRE6, OPI10, GAS5, MIM1, YOL024W, TOS7, ESC8, CMK2, IRC10, YOL014W, CSI2, RPB11, PFA4, IZH2, PHO80, YSP3, UTP23, SGT2, SLG1, TIR4,
TIR2, YOR012W, ERP4, ROD1, YOR019W, HSP10, BUB3, STI1, CIN5, DFG16, HMS1, EXO1, AKR2, SHE4, PEP12, CKB2, GLO4, IRC23, STD1, ETT1, TMC1, LPL1, CKA2, YOR062C, ALG8,
CDC21, ATX2, DIA2, LPX1, OST3, VPS21, RKI1, RPS7A, CRC1, OST2, PIN2, YOR105W, VAM3, TRS33, IAH1, BAG7, SIA1, RUP1, LSC1, PNO1, SPP2, SMP3, MRPL23, ATG40, PDR5,
PUP1, PET123, PNS1, YRR1, RPS28A, MPC54, DCI1, RPS30B, PEX27, SLK19, LIP5, MCA1, RET1, PTP2, NPT1, RPB10, SAS5, RCN2, MCT1, ODC2, RPB8, ISU2, RPL33B, HES1, YOR238W,
DGA1, SRL1, TMA16, NAT5, HNT3, FSF1, CAF20, RFM1, PLP2, YOR283W, YOR292C, RPS10A, RRS1, TIM18, MUM3, BUD7, YOR302W, CPA1, BIL1, MCH5, RPL20B, COT1, HSH49, SNC2, PDR10,
SCD5, YOR338W, RPA43, REV1, CIN1, MEK1, SOG2, GDS1, SNX3, HAP5, YOR365C, RAD17, RPS12, ALD4, RDR1, FIT3, YOR385W, YOR387C, FDH1, YOR389W, HSP33, ERR1, ERR2, HSP32, YPL278C,
SAM3, PBI1, ACM1, DIM1, YPL264C, THI21, YPL257W, CLN2, HFI1, VIK1, RPL36B, RBD2, YPL245W, IQG1, CIN2, YAR1, NSL1, SSO1, USV1, YPL229W, ALG5, GRE1, YPL216W, THI6, LEA1,
